N-acetylneuraminate degradation in Mannheimia succiniciproducens (strain KCTC 0769BP / MBEL55E)

Class: Amino-sugar metabolism

Sub-pathway: D-fructose 6-phosphate from N-acetylneuraminate
Step 5 of 5: Glucosamine-6-phosphate deaminase, gene nagB (MS2205), UniProt Q65QE8, EC 3.5.99.6
  alpha-D-glucosamine 6-phosphate + H2O = beta-D-fructose 6-phosphate + NH4(+) [RHEA:12172]
  Regulation: Allosterically activated by N-acetylglucosamine 6-phosphate (GlcNAc6P).
  Function: Catalyzes the reversible isomerization-deamination of glucosamine 6-phosphate (GlcN6P) to form fructose 6-phosphate (Fru6P) and ammonium ion.
  Evidence for the pathway: by sequence model
